Possible Homo sapiens genes, matched automatically to the figure's text: TREX1, CGAS, IFIT3, IFIT1, ISG15, STAT1, IRF3, TBK1
Possible Mus musculus genes, matched automatically to the figure's text: Trex1, Cgas, Ifit3, Ifit1, Isg15, Stat1, Irf3, Tbk1

Caption: Schematic diagram illustrates how tilorone and hypoxia may share common mechanisms in the mediation of the preconditioning response. 1) Tilorone is believed to intercalate into DNA, and its mechanisms for inducing the anti-viral response are unknown. 2) Hypoxia leading to secondary increases in mitochondrial or nuclear DNA damage can result in accumulation of cytosolic DNA. Under normal conditions, TREX1, a cytosolic DNA endonuclease, can degrade accrued cytosolic DNA. However, it is possible that tilorone could stabilize cytosolic DNA by binding to it and thereby suppress TREX1 activity leading to activation of cGAS synthase. Activation of cGAS synthase catalyzes the formation of cGAMP from ATP and GTP. 3) As an alternative to binding to cytosolic DNA, tilorone could be an agonist of the ER adaptor protein STING. STING activation leads to the recruitment of the kinase TBK1 and consequent phosphorylation of IRF3. Phosphorylated IRF3 translocates to nucleus to induce a cassette of interferon genes involved in innate immunity preconditioning. As a DNA binding drug, tilorone could also bind to nuclear DNA to enhance IRF3-mediated transcription downstream of STING.
Paper: The interferon response as a common final pathway for many preconditioning stimuli: unexpected crosstalk between hypoxic adaptation and antiviral defense. Saravanan S. Karuppagounder, et al. Cond Med. 2018 Apr;1(4):143-150. PMC6126377, F2
Pathway figure: Schematic diagram illustrates how tilorone and hypoxia may share common mechanisms in the mediation of the preconditioning response
